# PTPN6 (protein tyrosine phosphatase non-receptor type 6)

Organism: Homo sapiens
Source: PhosphoSitePlus regulatory sites

Modified sites with a known effect (9):
- Y276 phosphorylation: ENKGKNRyKNILPFD | domain Y_phosphatase | function: molecular association, regulation | process: transcription, inhibited; signaling pathway regulation | protein binding: GRB2 (induced) | note: recruitment of Grb2 targets SOCS-1 to Jak2 | PMID 14551136
- Y301 phosphorylation: SNIPGSDyINANYIK | domain Y_phosphatase | function: molecular association, regulation | process: transcription, inhibited; signaling pathway regulation | protein binding: GRB2 (induced) | note: recruitment of Grb2 targets SOCS-1 to Jak2 | PMID 14551136
- T394 phosphorylation: TTEYKLRtLQVSPLD | domain Y_phosphatase | function: protein degradation; ubiquitination | PMID 38166031
- Y536 phosphorylation: QKGQESEyGNITYPP | function: molecular association, regulation; enzymatic activity, induced | process: cell motility, induced; cell growth, induced; transcription, induced; cell adhesion, inhibited; transcription, inhibited; signaling pathway regulation | protein binding: GRB2 (induced); TAO3 (induced) | PMID 12468540; 14551136; 14699166; 17675340; 18377662; 21900501; 28692056; 34010642; 38166031
- S553 phosphorylation: KNAHAKAsRTSSKHK | function: enzymatic activity, induced | process: cell adhesion, induced; signaling pathway regulation | note: Src activation via SHP-1 and SHP-2, and then ERK activation | PMID 21177494
- S556 phosphorylation: HAKASRTsSKHKEDV | function: enzymatic activity, induced | process: cell adhesion, induced; signaling pathway regulation | note: Src activation via SHP-1 and SHP-2, and then ERK activation | PMID 21177494
- S557 phosphorylation: AKASRTSsKHKEDVY | function: enzymatic activity, induced | process: cell adhesion, induced; signaling pathway regulation | note: Src activation via SHP-1 and SHP-2, and then ERK activation | PMID 21177494
- Y564 phosphorylation: SKHKEDVyENLHTKN | function: molecular association, regulation; enzymatic activity, induced | process: carcinogenesis, altered; transcription, altered; cell adhesion, inhibited; transcription, inhibited; signaling pathway regulation | protein binding: SH3BP2 (induced); GRB2 (induced); PIK3R1 (induced) | PMID 10488096; 12468540; 14551136; 14699166; 16649996; 34010642; 37145144
- S591 phosphorylation: DKEKSKGsLKRK___ | function: enzymatic activity, inhibited; protein conformation; phosphorylation | process: carcinogenesis, inhibited | note: inhibits VAV1 dephosphorylation | PMID 35258455

Protein type: EC 3.1.3.48; Motility/polarity/chemotaxis; PHOSPHATASE; Protein phosphatase, tyrosine (non-receptor)
UniProt: P29350
